Curated chemical-gene interactions, Comparative Toxicogenomics Database
Organism: Macaca fascicularis

Interactions in context:
- the compound analog binds to and results in increased activity of PTGDR protein (PMID 11937363)

Compound: Prostaglandins (MeSH D011453)
